MNXR197739: Glucose-6-phosphateisomerase,glycosome

Reaction: alpha-D-glucose 6-phosphate (MNXM1105855) = beta-D-fructose 6-phosphate (MNXM1107898)
Mass and charge balanced.
Compounds:
- alpha-D-glucose 6-phosphate (MNXM1105855; chebi:58225), C6H11O9P, charge -2, SMILES O=P([O-])([O-])OC[C@H]1O[C@H](O)[C@H](O)[C@@H](O)[C@@H]1O
- beta-D-fructose 6-phosphate (MNXM1107898; chebi:57634), C6H11O9P, charge -2, SMILES O=P([O-])([O-])OC[C@H]1O[C@](O)(CO)[C@@H](O)[C@@H]1O
EC numbers: 5.3.1.9 (glucose-6-phosphate isomerase)

The same reaction in each source database:
- BiGG PGI1 (Glucose-6-phosphateisomerase,glycosome): D-Fructose 6-phosphate = Alpha-D-glucose 6 phosphate
- BiGG PGI1c (Glucose-6-phosphateisomerase,glycosome): D-Fructose 6-phosphate = Alpha-D-glucose 6 phosphate
- KEGG R02740 (alpha-D-glucose 6-phosphate ketol-isomerase): alpha-D-Glucose 6-phosphate <=> beta-D-Fructose 6-phosphate
- KEGG R13199 (alpha-D-glucose-6-phosphate aldose-ketose-isomerase): alpha-D-Glucose 6-phosphate <=> D-Fructose 6-phosphate
- MetaCyc PGLUCISOM-RXN (D-glucose-6-phosphate aldose-ketose-isomerase): alpha-D-glucose 6-phosphate <=> beta-D-fructofuranose 6-phosphate
- Rhea 11816: alpha-D-glucose 6-phosphate = beta-D-fructose 6-phosphate
- SABIO-RK 1: alpha-D-Glucose 6-phosphate = beta-D-Fructose 6-phosphate
- ModelSEED rxn15364 (alpha-D-Glucose 6-phosphate ketol-isomerase; R02740): alpha-D-Glucose 6-phosphate = beta-D-Fructose 6-phosphate
- ModelSEED rxn24133 (RXN-6182.d; alpha-D-Glucose 6-phosphate ketol-isomerase): alpha-D-Glucose 6-phosphate = beta-D-Fructose 6-phosphate
- ModelSEED rxn33602 (alpha-D-Glucose 6-phosphate ketol-isomerase; rxn1196_p): alpha-D-Glucose 6-phosphate = D-fructose-6-phosphate
- ModelSEED rxn38399 (RXN-6182.e; alpha-D-Glucose 6-phosphate ketol-isomerase): alpha-D-Glucose 6-phosphate = beta-D-Fructose 6-phosphate
